exosc3 (ZFIN:ZDB-GENE-050706-140)
Organism: Danio rerio
Type: Gene Ontology causal activity model

Annotated activities:
- exosc3 acts causally upstream of or within axonogenesis [PMID 27193168]
- exosc3 acts causally upstream of or within chordate embryonic development [PMID 22544365]
- exosc3 acts causally upstream of or within brain development [PMID 22544365]
- exosc3 acts causally upstream of or within cerebellar Purkinje cell layer structural organization [PMID 27193168]